Crosstalk between different PCD forms and their core mechanisms
Programmed Cell Death in Cancer. Yuang Wei, et al. MedComm (2020). 2025 Sep;6(9). PMC12399603, F3

Crosstalk between different PCD forms and their core mechanisms. This network illustration introduces 6 major forms of PCD indicated in the review, including apoptosis, necroptosis, pyroptosis, autophagy, ferroptosis, and cuproptosis. Apoptosis, necroptosis, and pyroptosis are closely linked and constitute the PANoptosis based on sharing molecular drivers such as RIPK1 and caspases family. The formation of different RIPK1–TRADD complexes (I, IIa, IIb) determines the PCD type and cell fate, including survival, apoptosis, and necroptosis. Caspase‐8 is the common protein that participates in these three PCDs, making up PANoptosomes along with ZBP1 and ACS in PANoptosis. In autophagy, the driving factor beclin‐1 has been recognized as a novel BH3‐only protein that can be intrinsically suppressed by BCL‐2, making up its association with apoptosis [183]. Next, autophagy tightly interacts with ferroptosis, especially in the form of ferritinophagy and lipophagy, which provide fundamental substrate iron and lipids to reinforce the core process (Fenton reaction and lipid peroxidation) of ferroptosis. The p62–Nrf2 pathway is another reverse regulatory approach on ferroptosis due to its transcriptional role on GPX4, as reported by the latest studies [139, 369, 370]. The GSH metabolism, involved in the ferroptosis redox system, can inhibit cuproptosis initiation by chelating copper(II). Finally, the destabilization of the Fe–S complex enhances the ROS level, strengthening the core process of autophagic, ferroptotic, and cuproptotic cell death. Blocks of different colors represent different PCDs. The red lines indicate the association between different PCDs. Abbreviations: ACS: apoptosis‐associated speck‐like protein, SMAC: second mitochondria‐derived activator of caspases, XIAP: X‐linked inhibitor of apoptosis protein, Ub: ubiquitination, P: phosphorylation, PL‐OOH: phospholipid hydroperoxides, LDs: lipid droplets, NCOA4: nuclear receptor coactivator 4, RAB7A: RAS‐related in Brain 7A. The plot was created by BioRender

Automatic matches of the figure's words to Homo sapiens gene names (unchecked): TNF, FAS, TRADD, FADD, RIPK1, BAX, RIPK3, ZBP1, MLKL, GSDME, GSDMD, SLC7A11, SLC31A1, ATG14, DLAT, FDX1, GPX4, LIAS, FES, RAB7A, NCOA4
